The Bluetongue Virus Non-Structural Protein 3 Viroporin (NS3) Family (TC 1.A.93)
============================================================

Transporter Classification Database family. Class 1: Channels/Pores; subclass 1.A: α-Type Channels. 5 transport systems.

1.A.93.1.1  Viroporin, NS3, of 229 aas and 2 TMSs (Han and Harty 2004) with N-terminal coiled-coil domains that may promote oligomeric pore formation (Chacko et al. 2015).
Example: NS3 of BlueTongue Virus
Substrates: molecule
Protein: Q9YJK6 - NS3 - Bluetongue virus - 2 TMS

1.A.93.1.2  NS3 of 217 aas and 2 TMSs.
Example: NS3 of African horse sickness virus
Substrates: molecule
Protein: B1PJ72 - NS3 - African horse sickness virus - 3 TMS

1.A.93.1.3  NS3 of 264 aas and 2 TMSs.
Example: NS3 of Umatilla virus
Substrates: molecule
Protein: G8DP11 - NS3 - Umatilla virus - 2 TMS

1.A.93.1.4  Non-structural protein, NS3 or Nsp3, of 251 aas and 2 TMSs.
Example: Nsp3 of Mobuck virus
Protein: U5NGR3 - Non-structural protein NS3 - Mobuck virus - 2 TMS

1.A.93.2.1  NS3 of 171 aas and 2 TMSs.
Example: NS3 of Great Island virus
Substrates: molecule
Protein: E1AA99 - NS3 - Great Island virus - 2 TMS